Data on one enzyme class from the literature (BRENDA)
Reaction: (R)-mandelamide + H2O = (R)-mandelate + NH3

Natural substrates and products:
- (R)-mandelamide + H2O -> (R)-mandelate + NH3; Pseudomonas putida [Adediran 2017]
- (S)-mandelamide + H2O -> (S)-mandelate + NH3; Pseudomonas putida [Adediran 2017]

Substrates and products:
- benzamide is not a substrate; Pseudomonas putida [McLeish 2003]
- the lack of reactivity of MAH with the corresponding ethyl ester confirms the very limited size of the MAH leaving group site. The reactivity of MAH with 4-nitrophenyl acetate and methyl 4-nitrophenyl carbonate, therefore, suggests formation of an inverse acyl-enzyme where the small acyl-group occupies the normal leaving group site. Both (R)- and (S)-mandelamide are excellent substrates for MAH, while the enzyme can hydrolyze phenylacetamide with even higher catalytic efficiency. Reaction scheme for interaction of substrates with MAH. Substrate specificity, overview. No activity with ethyl 4-nitrophenylacetate, phenyl carbamate, and N-benzyloxycarbonyl-glycinamide, poor activity with phenyl acetate, 4-nitrophenyl n-butyrate, and ethyl 4-nitrophenyl carbonate; Pseudomonas putida [Adediran 2017]
- (R)-(+)-mandelamide + H2O -> (R)-(+)-mandelate + NH3; Pseudomonas putida [McLeish 2003]
- (R)-(-)-mandelamide + H2O -> (R)-(-)mandelate + NH3; Alcaligenes faecalis, Pseudomonas putida [Yamamoto 1991, Kooo 1997]
- (R)-2-aminophenylacetamide + H2O -> (R)-2-aminophenylacetate + NH3; Pseudomonas putida [Wang 2009]
- (R)-lactamide + H2O -> (R)-lactate + NH3 (low efficiency); Pseudomonas putida [Wang 2009]
- (R)-mandelamide + H2O -> (R)-mandelate + NH3; Pseudomonas putida [Gopalakrishna 2004]
- (R)-mandelamide + H2O -> (R)-mandelic acid + ammonia; Pseudomonas putida [Wang 2009]
- (R,S)-methyl mandelate + H2O -> ?; Pseudomonas putida [Gopalakrishna 2004]
- (S)-(+)-mandelamide + H2O -> (S)-(+)-mandelate + NH3; Alcaligenes faecalis, Pseudomonas putida [Yamamoto 1991, Kooo 1997, McLeish 2003]
- (S)-2-aminophenylacetamide + H2O -> (S)-2-aminophenylacetate + NH3; Pseudomonas putida [Wang 2009]
- (S)-lactamide + H2O -> (S)-lactate + NH3 (low efficiency); Pseudomonas putida [Wang 2009]
- (S)-mandelamide + H2O -> (S)-mandelate + NH3; Pseudomonas putida [Gopalakrishna 2004]
- (S)-mandelamide + H2O -> (S)-mandelic acid + ammonia; Pseudomonas putida [Wang 2009]
- 2-cyclohexylacetamide + H2O -> 2-cyclohexylacetate + NH3; Pseudomonas putida [Wang 2009]
- 2-phenylacetamide + H2O -> 2-phenylacetate + NH3; Pseudomonas putida [Wang 2009]
- 2-phenylacetamide + H2O -> ?; Pseudomonas putida [Gopalakrishna 2004]
- 3,4-dichloroisocoumarin + H2O -> ?; Pseudomonas putida [McLeish 2003]
- 3-phenylpropionamide + H2O -> 3-phenylpropionate + NH3; Pseudomonas putida [McLeish 2003]
- 3-phenylpropionamide + H2O -> ?; Pseudomonas putida [Gopalakrishna 2004]
- 4-nitroacetanilide + H2O -> ?; Pseudomonas putida [Adediran 2017]
- 4-nitrophenylacetamide + H2O -> 4-nitrophenol + acetamide; Pseudomonas putida [Adediran 2017]
- 4-nitrophenylacetate + H2O -> 4-nitrophenol + acetate; Pseudomonas putida [Adediran 2017]
- 4-nitrophenylcarbonate + H2O -> 4-nitrophenol + CO2; Pseudomonas putida [Adediran 2017]
- acetamide + H2O -> acetate + NH3; Pseudomonas putida [Wang 2009]
- butanamide + H2O -> butanoate + NH3; Pseudomonas putida [Wang 2009]
- caproate + H2O -> caproamide + NH3; Pseudomonas putida [Wang 2009]
- cyclohexanecarboxamide + H2O -> cyclohexanecarboxylate + NH3; Pseudomonas putida [Wang 2009]
- hexanoamide + H2O -> ?; Pseudomonas putida [Gopalakrishna 2004]
- methyl 4-nitrophenylcarbonate + H2O -> ?; Pseudomonas putida [Adediran 2017]
- methyl mandelate + H2O -> ?; Pseudomonas putida [Adediran 2017]
- N-benzyloxycarbonylglycinamide + H2O -> ?; Pseudomonas putida [Adediran 2017]
- N-methyl phenylacetamide + H2O -> ?; Pseudomonas putida [Gopalakrishna 2004]
- pentanamide + H2O -> pentanoate + NH3; Pseudomonas putida [Wang 2009]
- phenyl carbamate + H2O -> ?; Pseudomonas putida [Adediran 2017]
- phenylacetamide + H2O -> phenylacetate + NH3; Pseudomonas putida [McLeish 2003, Adediran 2017]
- phenylmethylsulfonyl fluoride + H2O -> ?; Pseudomonas putida [McLeish 2003]
- propanamide + H2O -> propanoate + NH3; Pseudomonas putida [Wang 2009]
- R,S-mandelamide + H2O -> mandelic acid + ammonia; Pseudomonas putida [Gopalakrishna 2004]

Inhibitors (-):
- O-acyl hydroxamates are no irreversible inactivators of MAH but some are found to be transient inhibitors. Reactivity of MAH with some recently studied beta-lactamase inhibitors, overview; Pseudomonas putida [Adediran 2017]
- 3-phenyl-1,1,1-trifluoro-2-propanone (competitive); Pseudomonas putida [Gopalakrishna 2004]
- 3-phenyl-1-chloro-2-propanone (competitive); Pseudomonas putida [Gopalakrishna 2004]
- benzyl (carbamoyloxy)carbamate (weak inhibition); Pseudomonas putida [Adediran 2017]
- N-(carbamoyloxy)benzamide; Pseudomonas putida [Adediran 2017]
- O-methoxycarbonylbenzohydroxamate; Pseudomonas putida [Adediran 2017]
- phenyl carbamate; Pseudomonas putida [Adediran 2017]
- phenylmethylboronic acid (a potent inhibitor of enzyme MAH that forms a transition state analogue structure with the enzyme); Pseudomonas putida [Adediran 2017]
- PMSF (1 mM, 80% inhibition); Pseudomonas putida [Gopalakrishna 2004]

Ki:
- 0.000025 mM for O-methoxycarbonylbenzohydroxamate (pH 7.8, 25°C); Pseudomonas putida [Adediran 2017]
- 0.000025 mM for phenyl carbamate (pH 7.8, 25°C); Pseudomonas putida [Adediran 2017]
- 0.000027 mM for phenylmethylboronic acid (pH 7.8, 25°C); Pseudomonas putida [Adediran 2017]
- 0.06 mM for 3-phenyl-1,1,1-trifluoro-2-propanone (pH 7.5, 30°C); Pseudomonas putida [Gopalakrishna 2004]
- 0.13 mM for 3-phenyl-1-chloro-2-propanone (pH 7.5, 30°C); Pseudomonas putida [Gopalakrishna 2004]
- 1.4 mM for benzyl (carbamoyloxy)carbamate (pH 7.8, 25°C); Pseudomonas putida [Adediran 2017]

KM:
- 0.0009 mM for 2-phenylacetamide; Pseudomonas putida [Wang 2009]
- 0.0035 mM for (S)-mandelamide (Q207H/S316N/Q382E mutant); Pseudomonas putida [Wang 2009]
- 0.0038 mM for 2-phenylacetamide (pH 7.5, 30°C); Pseudomonas putida [Gopalakrishna 2004]
- 0.005 mM for (R)-2-aminophenylacetamide; Pseudomonas putida [Wang 2009]
- 0.006 mM for (S)-2-aminophenylacetamide; Pseudomonas putida [Wang 2009]
- 0.007 mM for (S)-mandelamide; Pseudomonas putida [Wang 2009]
- 0.0072 mM for (S)-mandelamide (wild-type); Pseudomonas putida [Wang 2009]
- 0.009 mM for (S)-mandelamide (pH 7.5, 30°C, mutant S181A); Pseudomonas putida [Gopalakrishna 2004]
- 0.009 mM for (S)-mandelamide (recombinant mutant F150W, pH 7.8, 25°C); Pseudomonas putida [Adediran 2017]
- 0.014 mM for (R)-mandelamide (Q207H/S316N/Q382E mutant); Pseudomonas putida [Wang 2009]
- 0.014 mM for (S)-mandelamide (Q207H/S316N/I437N mutant); Pseudomonas putida [Wang 2009]
- 0.018 mM for (R)-mandelamide (wild-type); Pseudomonas putida [Wang 2009]
- 0.018 mM for (S)-mandelamide (recombinant wild-type enzyme, pH 7.8, 25°C); Pseudomonas putida [Adediran 2017]
- 0.0198 mM for (S)-(+)-mandelamide (at 30°C and pH 7.8); Pseudomonas putida [McLeish 2003]
- 0.02 mM for (R)-mandelamide; Pseudomonas putida [Wang 2009]
- 0.02 mM for (S)-mandelamide (pH 7.5, 30°C); Pseudomonas putida [Gopalakrishna 2004]
- 0.023 mM for (S)-mandelamide (T31I/I437N mutant); Pseudomonas putida [Wang 2009]
- 0.029 mM for (S)-mandelamide (I437N mutant); Pseudomonas putida [Wang 2009]
- 0.032 mM for N-methyl phenylacetamide (pH 7.5, 30°C); Pseudomonas putida [Gopalakrishna 2004]
- 0.033 mM for (R)-mandelamide (pH 7.5, 30°C); Pseudomonas putida [Gopalakrishna 2004]
- 0.0342 mM for (R)-(+)-mandelamide (at 30°C and pH 7.8); Pseudomonas putida [McLeish 2003]
- 0.04 mM for 2-cyclohexylacetamide; Pseudomonas putida [Wang 2009]
- 0.043 mM for (S)-mandelamide (recombinant mutant F433W, pH 7.8, 25°C); Pseudomonas putida [Adediran 2017]
- 0.049 mM for 3-phenylpropionamide (pH 7.5, 30°C); Pseudomonas putida [Gopalakrishna 2004]
- 0.059 mM for (R)-mandelamide (pH 7.5, 30°C, mutant S181A); Pseudomonas putida [Gopalakrishna 2004]
- 0.12 mM for Caproamide; Pseudomonas putida [Wang 2009]
- 0.129 mM for (R)-mandelamide (I437N mutant); Pseudomonas putida [Wang 2009]
- 0.135 mM for (S)-mandelamide (recombinant mutant F433L, pH 7.8, 25°C); Pseudomonas putida [Adediran 2017]
- 0.149 mM for (S)-lactamide (Q207H/S316N/I437N mutant); Pseudomonas putida [Wang 2009]
- 0.168 mM for (R)-mandelamide (Q207H/S316N/I437N mutant); Pseudomonas putida [Wang 2009]
- 0.17 mM for (R,S)-methyl mandelate (pH 7.5, 30°C); Pseudomonas putida [Gopalakrishna 2004]
- 0.215 mM for (R)-mandelamide (T31I/I437N mutant); Pseudomonas putida [Wang 2009]
- 0.219 mM for (S)-lactamide (I437N mutant); Pseudomonas putida [Wang 2009]
- 0.224 mM for (S)-lactamide (T31I/I437N mutant); Pseudomonas putida [Wang 2009]
- 0.288 mM for hexanoamide (pH 7.5, 30°C); Pseudomonas putida [Gopalakrishna 2004]
- 0.296 mM for (S)-mandelamide (pH 7.5, 30°C, mutant S180A); Pseudomonas putida [Gopalakrishna 2004]
- 0.35 mM for (R)-lactamide (Q207H/S316N/Q382E mutant); Pseudomonas putida [Wang 2009]
- 0.397 mM for (S)-lactamide (Q207H/S316N/Q382E mutant); Pseudomonas putida [Wang 2009]
- 0.43 mM for (S)-lactamide (wild-type); Pseudomonas putida [Wang 2009]
- 0.54 mM for Pentanamide; Pseudomonas putida [Wang 2009]
- 0.55 mM for cyclohexanecarboxamide; Pseudomonas putida [Wang 2009]
- 0.59 mM for (S)-lactamide (G202A/Q207H/Q382E mutant); Pseudomonas putida [Wang 2009]
- 0.596 mM for (R)-lactamide (wild-type); Pseudomonas putida [Wang 2009]
- 0.65 mM for (S)-lactamide (G202S/Q207H/R236C/R369M/Q382E mutant); Pseudomonas putida [Wang 2009]
- 0.75 mM for (R)-lactamide (G202S/Q207H/R236C/R369M/Q382E mutant); Pseudomonas putida [Wang 2009]
- 0.871 mM for (R)-mandelamide (pH 7.5, 30°C, mutant S180A); Pseudomonas putida [Gopalakrishna 2004]
- 1 mM for (R)-lactamide (G202A/Q207H/Q382E mutant); Pseudomonas putida [Wang 2009]
- 1.53 mM for (S)-mandelamide (recombinant mutant F433A, pH 7.8, 25°C); Pseudomonas putida [Adediran 2017]
- 15 mM for (R)-(-)-mandelamide; Pseudomonas putida [Kooo 1997]
- 2 mM for (R)-lactamide (I437N mutant); Pseudomonas putida [Wang 2009]
- 2.2 mM for (R)-lactamide (T31I/I437N mutant); Pseudomonas putida [Wang 2009]
- 2.4 mM for (R)-lactamide (Q207H/S316N/I437N mutant); Pseudomonas putida [Wang 2009]
- 3.1 mM for (S)-mandelamide (G202A/Q207H/Q382E mutant); Pseudomonas putida [Wang 2009]
- 430 mM for (S)-lactamide; Pseudomonas putida [Wang 2009]
- 45 mM for propanamide; Pseudomonas putida [Wang 2009]
- 46 mM for (R)-(-)-mandelamide; Pseudomonas putida [Kooo 1997]
- 490 mM for acetamide; Pseudomonas putida [Wang 2009]
- 6.8 mM for butanamide; Pseudomonas putida [Wang 2009]
- 600 mM for (R)-lactamide; Pseudomonas putida [Wang 2009]
- 7.6 mM for (S)-mandelamide (G202S/Q207H/R236C/R369M/Q382E mutant); Pseudomonas putida [Wang 2009]
- 8.2 mM for (R)-mandelamide (G202S/Q207H/R236C/R369M/Q382E mutant); Pseudomonas putida [Wang 2009]
- 8.8 mM for (R)-mandelamide (G202A/Q207H/Q382E mutant); Pseudomonas putida [Wang 2009]

kcat:
- 0.031-0.51 s-1 for (S)-(+)-mandelamide (at 30°C and pH 7.8); Pseudomonas putida [McLeish 2003]
- 0.04 s-1 for cyclohexanecarboxamide; Pseudomonas putida [Wang 2009]
- 0.61 s-1 for butanamide; Pseudomonas putida [Wang 2009]
- 1.1 s-1 for 2-cyclohexylacetamide; Pseudomonas putida [Wang 2009]
- 1.4 s-1 for acetamide; Pseudomonas putida [Wang 2009]
- 10.2 s-1 for (R)-(-)-mandelamide; Pseudomonas putida [Kooo 1997]
- 101 s-1 for (S)-mandelamide (I437N mutant); Pseudomonas putida [Wang 2009]
- 105 s-1 for (S)-mandelamide (recombinant mutant F433L, pH 7.8, 25°C); Pseudomonas putida [Adediran 2017]
- 108 s-1 for (S)-mandelamide (T31I/I437N mutant); Pseudomonas putida [Wang 2009]
- 125 s-1 for (R)-mandelamide (Q207H/S316N/Q382E mutant); Pseudomonas putida [Wang 2009]
- 150 s-1 for (R)-mandelamide; Pseudomonas putida [Wang 2009]
- 150 s-1 for (R)-mandelamide (wild-type); Pseudomonas putida [Wang 2009]
- 150 s-1 for (S)-mandelamide (recombinant wild-type enzyme, pH 7.8, 25°C); Pseudomonas putida [Adediran 2017]
- 16.1 s-1 for (R)-(+)-mandelamide (at 30°C and pH 7.8); Pseudomonas putida [McLeish 2003]
- 165 s-1 for (R)-lactamide (G202A/Q207H/Q382E mutant); Pseudomonas putida [Wang 2009]
- 18 s-1 for (S)-mandelamide (G202A/Q207H/Q382E mutant); Pseudomonas putida [Wang 2009]
- 19 s-1 for (S)-lactamide; Pseudomonas putida [Wang 2009]
- 19 s-1 for (S)-lactamide (wild-type); Pseudomonas putida [Wang 2009]
- 2 s-1 for Pentanamide; Pseudomonas putida [Wang 2009]
- 2.8 s-1 for Caproamide; Pseudomonas putida [Wang 2009]
- 20 s-1 for (R)-mandelamide (G202S/Q207H/R236C/R369M/Q382E mutant); Pseudomonas putida [Wang 2009]
- 20 s-1 for (S)-mandelamide (recombinant mutant F433A, pH 7.8, 25°C); Pseudomonas putida [Adediran 2017]
- 25 s-1 for (R)-2-aminophenylacetamide; Pseudomonas putida [Wang 2009]
- 25 s-1 for (R)-lactamide (T31I/I437N mutant); Pseudomonas putida [Wang 2009]
- 27 s-1 for (S)-2-aminophenylacetamide; Pseudomonas putida [Wang 2009]
- 29 s-1 for (R)-lactamide (I437N mutant); Pseudomonas putida [Wang 2009]
- 39 s-1 for (S)-lactamide (I437N mutant); Pseudomonas putida [Wang 2009]
- 39 s-1 for (S)-lactamide (T31I/I437N mutant); Pseudomonas putida [Wang 2009]
- 4.4 s-1 for (S)-(+)-mandelamide; Pseudomonas putida [Kooo 1997]
- 4.6 s-1 for propanamide; Pseudomonas putida [Wang 2009]
- 40 s-1 for (S)-lactamide (G202S/Q207H/R236C/R369M/Q382E mutant); Pseudomonas putida [Wang 2009]
- 43 s-1 for (R)-lactamide; Pseudomonas putida [Wang 2009]
- 43 s-1 for (R)-lactamide (wild-type); Pseudomonas putida [Wang 2009]
- 43 s-1 for (S)-mandelamide (Q207H/S316N/Q382E mutant); Pseudomonas putida [Wang 2009]
- 43 s-1 for (S)-mandelamide (recombinant mutant F150W, pH 7.8, 25°C); Pseudomonas putida [Adediran 2017]
- 46 s-1 for 2-phenylacetamide; Pseudomonas putida [Wang 2009]
- 49 s-1 for (S)-lactamide (Q207H/S316N/I437N mutant); Pseudomonas putida [Wang 2009]
- 51 s-1 for (R)-mandelamide (G202A/Q207H/Q382E mutant); Pseudomonas putida [Wang 2009]
- 54 s-1 for (S)-lactamide (Q207H/S316N/Q382E mutant); Pseudomonas putida [Wang 2009]
- 64 s-1 for (R)-lactamide (Q207H/S316N/I437N mutant); Pseudomonas putida [Wang 2009]
- 7.73 s-1 for (S)-(+)-mandelamide (at 30°C and pH 7.8); Pseudomonas putida [McLeish 2003]
- 76 s-1 for (R)-lactamide (G202S/Q207H/R236C/R369M/Q382E mutant); Pseudomonas putida [Wang 2009]
- 76 s-1 for (R)-mandelamide (Q207H/S316N/I437N mutant); Pseudomonas putida [Wang 2009]
- 78 s-1 for (R)-lactamide (Q207H/S316N/Q382E mutant); Pseudomonas putida [Wang 2009]
- 78 s-1 for (R)-mandelamide (T31I/I437N mutant); Pseudomonas putida [Wang 2009]
- 8.8 s-1 for (S)-mandelamide (G202S/Q207H/R236C/R369M/Q382E mutant); Pseudomonas putida [Wang 2009]
- 82 s-1 for (S)-mandelamide; Pseudomonas putida [Wang 2009]
- 82 s-1 for (S)-mandelamide (wild-type); Pseudomonas putida [Wang 2009]
- 85 s-1 for (R)-mandelamide (I437N mutant); Pseudomonas putida [Wang 2009]
- 88 s-1 for (S)-lactamide (G202A/Q207H/Q382E mutant); Pseudomonas putida [Wang 2009]
- 89 s-1 for (S)-mandelamide (Q207H/S316N/I437N mutant); Pseudomonas putida [Wang 2009]
- 90 s-1 for (S)-mandelamide (recombinant mutant F433W, pH 7.8, 25°C); Pseudomonas putida [Adediran 2017]

kcat/KM:
- 13.1 mM-1 s-1 for (S)-mandelamide (recombinant mutant F433A, pH 7.8, 25°C); Pseudomonas putida [Adediran 2017]
- 2093 mM-1 s-1 for (S)-mandelamide (recombinant mutant F433W, pH 7.8, 25°C); Pseudomonas putida [Adediran 2017]
- 4778 mM-1 s-1 for (S)-mandelamide (recombinant mutant F150W, pH 7.8, 25°C); Pseudomonas putida [Adediran 2017]
- 777.8 mM-1 s-1 for (S)-mandelamide (recombinant mutant F433L, pH 7.8, 25°C); Pseudomonas putida [Adediran 2017]
- 8333 mM-1 s-1 for (S)-mandelamide (recombinant wild-type enzyme, pH 7.8, 25°C); Pseudomonas putida [Adediran 2017]

Specific activity:
- 0.0268 µmol/min/mg; Alcaligenes faecalis [Yamamoto 1991]

Function:
- the catalytic triad of MAH is composed of Ser204, Ser180, and Lys100. Modeling of substrate binding. A model of the deacylation tetrahedral intermediate is derived from reaction of MAH with phenylacetamide, overview; Pseudomonas putida [Adediran 2017]

Variants:
- F150L (site-directed mutagenesis, the mutant shows reduced activity compared to the wild-type); Pseudomonas putida [Adediran 2017]
- F433A (site-directed mutagenesis, the mutant shows reduced activity compared to the wild-type); Pseudomonas putida [Adediran 2017]
- F433L (site-directed mutagenesis, the mutant shows reduced activity compared to the wild-type); Pseudomonas putida [Adediran 2017]
- G202A (site-directed mutagenesis. Gly202 appears to control the preference for aromatic substrates as the G202A variant shows three orders of magnitude decrease in kcat/Km for (R)- and (S)-mandelamide); Pseudomonas putida [Wang 2009]
- G202A/Q207H/Q382E (site-directed mutagenesis); Pseudomonas putida [Wang 2009]
- G202S/Q207H/R236C/R369M/Q382E (site-directed mutagenesis); Pseudomonas putida [Wang 2009]
- G202V (site-directed mutagenesis. Reduction in activity increases to six orders of magnitude for the G202V variant); Pseudomonas putida [Wang 2009]
- I437N (site-directed mutagenesis); Pseudomonas putida [Wang 2009]
- K100A (no enzymic activity); Pseudomonas putida [Gopalakrishna 2004]
- K100A (site-directed mutagenesis, mutation of a catalytic residue, inactive mutant); Pseudomonas putida [Adediran 2017]
- Q207H/S316N/I437N (site-directed mutagenesis); Pseudomonas putida [Wang 2009]
- Q207H/S316N/Q382E (site-directed mutagenesis); Pseudomonas putida [Wang 2009]
- S180A (significant decrease in kcat value); Pseudomonas putida [Gopalakrishna 2004]
- S180A (site-directed mutagenesis, mutation of a catalytic residue, 4200fold decrease in the kcat/Km value); Pseudomonas putida [Adediran 2017]
- S181A (significant decrease in kcat value); Pseudomonas putida [Gopalakrishna 2004]
- S204A (no enzymic activity); Pseudomonas putida [Gopalakrishna 2004]
- S204A (site-directed mutagenesis, mutation of a catalytic residue, inactive mutant); Pseudomonas putida [Adediran 2017]
- S217A (very little enzymic activity); Pseudomonas putida [Gopalakrishna 2004]
- S218A (very little enzymic activity); Pseudomonas putida [Gopalakrishna 2004]
- T31I/I437N (site-directed mutagenesis); Pseudomonas putida [Wang 2009]

Subunits:
- x * 54000, SDS-PAGE, x * 53800, mass spectrometry; Pseudomonas putida [Gopalakrishna 2004]
- monomer (1 * 52600, sedimentation analysis); Pseudomonas putida [McLeish 2003]

Molecular weight:
- 52600 Da (sedimentation analysis); Pseudomonas putida [McLeish 2003]
- 53800 Da (x * 54000, SDS-PAGE, x * 53800, mass spectrometry); Pseudomonas putida [Gopalakrishna 2004]
- 53810-53830 Da (electrospray ionization mass spectrometry); Pseudomonas putida [Kooo 1997]
- 53820 Da (deduced from amino acid sequence); Pseudomonas putida [McLeish 2003]
- 53820 Da (electrospray mass spectrometry); Pseudomonas putida [McLeish 2003]
- 53850 Da (matrix-assisted laser desorption ionization); Pseudomonas putida [Kooo 1997]
- 54000 Da (x * 54000, SDS-PAGE, x * 53800, mass spectrometry); Pseudomonas putida [Gopalakrishna 2004]

pH optimum:
- 6.5-8; Pseudomonas putida [Kooo 1997]
- 7.8; Pseudomonas putida [Gopalakrishna 2004]
- 7.8 (assay at); Pseudomonas putida [Adediran 2017]

Temperature optimum:
- 25 °C (assay at); Pseudomonas putida [Adediran 2017]

Storage:
- -20°C, no loss of activtiy during several freeze-thaw cycles; Pseudomonas putida [Gopalakrishna 2004]
- 4°C, phosphate buffer pH 7.8, 1 mM EDTA, stable for at least 1 month; Pseudomonas putida [Gopalakrishna 2004]

Cloning:
- expressed in Escherichia coli; Pseudomonas putida [Wang 2009]
- expressed in Escherichia coli BL21(DE3)pLysS cells; Pseudomonas putida [McLeish 2003]
- expression in Escherichia coli; Pseudomonas putida [Kooo 1997]
- expression in Escherichia coli both wild type and His6-tagged protein; Pseudomonas putida [Gopalakrishna 2004]
- recombinant expression of C-terminally His6-tagged wild-type and mutant enzymes; Pseudomonas putida [Adediran 2017]

Purification:
- affinity chromatography; Pseudomonas putida [Wang 2009]
- partial; Alcaligenes faecalis [Yamamoto 1991]
- recombinant enzyme; Pseudomonas putida [Kooo 1997, Gopalakrishna 2004]
- Sephacryl S-200 gel filtration, HiPrep Q anion-exchange column chromatography, and HiTrap Q column chromatography; Pseudomonas putida [McLeish 2003]

Enzyme: EC 3.5.1.86: mandelamide amidase.
Class: Hydrolases > Acting on carbon-nitrogen bonds, other than peptide bonds > In linear amides
Synonyms: amidase, mandelamide, MAH, mandelamide hydrolase, Pseudomonas mandelamide hydrolase
KEGG pathways: Aminobenzoate degradation; Microbial metabolism in diverse environments; Phenylalanine metabolism
Protein:
- Corynebacterium sp., Corynebacterium sp. C5, Mycobacterium sp., Mycobacterium sp. AC777, Rhodococcus sp., Rhodococcus sp. AK32, Pseudomonas putida [Yamamoto 1991, Wang 2009]
- ATCC 11426; Brevundimonas vesicularis [Yamamoto 1991]
- ATCC 12633; Pseudomonas putida [Kooo 1997]
- ATCC 21419; Corynebacterium nitrilophilus [Yamamoto 1991]
- ATCC 8750; Alcaligenes faecalis [Yamamoto 1991]
- IFO 0454; Meyerozyma guilliermondii [Yamamoto 1991]
- strain ATCC 12633; Pseudomonas putida [McLeish 2003]
- mdlY (Q84DC4); Pseudomonas putida [Gopalakrishna 2004]
- mdlY (Q84DC4) (i.e. Arthrobacter siderocapsulatus); Pseudomonas putida [Adediran 2017]
Names used:
- MAH; Pseudomonas putida [Gopalakrishna 2004, McLeish 2003, Wang 2009, Adediran 2017]
- mandelamide hydrolase; Pseudomonas putida [McLeish 2003, Wang 2009, Adediran 2017]

References:
[Yamamoto 1991] Yamamoto, K.; Oishi, K.; Fujimatsu, I.; Komatsu, K. Production of R-(-)-mandelic acid from mandelonitrile by Alcaligenes faecalis ATCC 8750 (1991), Appl. Environ. Microbiol., 57, 3028-3032.
[Kooo 1997] Kooo, C.W. Mandelamide hydrolase from Pseudomonas putida (1997), Diss. Abstr. Int. B, 58, 1865.
[Gopalakrishna 2004] Gopalakrishna, K.N.; Stewart, B.H.; Kneen, M.M.; Andricopulo, A.D.; Kenyon, G.L.; McLeish, M.J. Mandelamide hydrolase from Pseudomonas putida: characterization of a new member of the amidase signature family (2004), Biochemistry, 43, 7725-7735.
[McLeish 2003] McLeish, M.J.; Kneen, M.M.; Gopalakrishna, K.N.; Koo, C.W.; Babbitt, P.C.; Gerlt, J.A.; Kenyon, G.L. Identification and characterization of a mandelamide hydrolase and an NAD(P)+dependent benzaldehyde dehydrogenase from Pseudomonas putida ATCC 12633 (2003), J. Bacteriol., 185, 2451-2456.
[Wang 2009] Wang, P.F.; Yep, A.; Kenyon, G.L.; McLeish, M.J. Using directed evolution to probe the substrate specificity of mandelamide hydrolase (2009), Protein Eng. Des. Sel., 22, 103-110.
[Adediran 2017] Adediran, S.A.; Wang, P.F.; Shilabin, A.G.; Baron, C.A.; McLeish, M.J.; Pratt, R.F. Specificity and mechanism of mandelamide hydrolase catalysis (2017), Arch. Biochem. Biophys., 618, 23-31 .